Type: protein
Organism: Homo sapiens

Curated causal relations that act on it:
CCDC102B (Coiled-coil domain-containing protein 102B) up-regulates the activity of [this protein] by binding.
  Evidence (PMID 30404835): CCDC102B is recruited to the centrosome by C-Nap1 (also known as CEP250) and interacts with the centrosome linker components rootletin and [this protein]. CCDC102B decorates and facilitates the formation of rootletin filaments. Furthermore, CCDC102B is phosphorylated by Nek2A (an isoform encoded by NEK2) and is disassociated from the centrosome at the onset of mitosis.

NEK2 (Serine/threonine-protein kinase Nek2) down-regulates the activity of [this protein] by phosphorylation at Ser661 (VLAYVQAsPVRTLSP).
  Evidence (PMID 24035387; Homo sapiens, HeLa cell): Moreover, [this protein] interacts with both C-Nap1 and rootletin and is phosphorylated by Nek2A at S661 during mitosis. After phosphorylation, both [this protein] centrosomal localization and fiber-like structures are significantly reduced, which subsequently leads to centrosome separation.

Regulated entity: LRRC45
Identifier: Q96CN5
Protein name: Leucine-rich repeat-containing protein 45